Pathway figure: A multi-Rho of plants (ROP) signaling model for secondary cell wall development
Paper: Emerging roles of small GTPases in secondary cell wall development. Yoshihisa Oda, et al. Front Plant Sci. 2014;5:428. PMC4143617, F1

Caption: A multi-Rho of plants (ROP) signaling model for secondary cell wall development. ROPGEF4 and ROPGAP3 establish the ROP11/MIDD1/kinesin-13A pathway to generate a cortical microtubule-absent area by promoting microtubule depolymerization, which results in pits of secondary cell walls in metaxylem vessels. Cortical microtubules restrict signaling from the ROP11/MIDD1/kinesin-13A pathway and promote local secondary cell wall deposition via an unknown ROP pathway and/or an ROP-independent pathway that controls targeting of exocytotic vesicles through EXO70A1. An adaptor protein such as RIP1/ICR1 might mediate interactions between the putative ROP, exocysts, and cortical microtubules. Vesicles from the trans-Golgi network are directly targeted to cortical microtubules, and subsequently supply cellulose synthase complexes to the cellular sites where microtubules are present.
